Pathway: thiamine diphosphate biosynthesis
Organism: Methanothermobacter thermautotrophicus (strain ATCC 29096 / DSM 1053 / JCM 10044 / NBRC 100330 / Delta H) (Methanobacterium thermoautotrophicum)

Class: Cofactor biosynthesis

Member: Thiamine thiazole synthase, gene thi4 (MTH_1620), UniProt O27657, EC 2.4.2.59
  hydrogen sulfide + glycine + NAD(+) = ADP-5-ethyl-4-methylthiazole-2-carboxylate + nicotinamide + 3 H2O + H(+) [RHEA:55704]
  Cofactors: Fe(2+)
  Function: Involved in the biosynthesis of the thiazole moiety of thiamine. Catalyzes the conversion of NAD and glycine to adenosine diphosphate 5-(2-hydroxyethyl)-4-methylthiazole-2-carboxylate (ADT), an adenylated thiazole intermediate, using free sulfide as a source of sulfur.
  Evidence for the pathway: by sequence model
Member: Phosphomethylpyrimidine synthase 1, gene thiC1 (MTH_1543), UniProt O27586, EC 4.1.99.17
  5-amino-1-(5-phospho-beta-D-ribosyl)imidazole + S-adenosyl-L-methionine = 4-amino-2-methyl-5-(phosphooxymethyl)pyrimidine + CO + 5'-deoxyadenosine + formate + L-methionine + 3 H(+) [RHEA:24840]
  Cofactors: [4Fe-4S] cluster
  Evidence for the pathway: by sequence model
Member: Phosphomethylpyrimidine synthase 2, gene thiC2 (MTH_1576), UniProt O27617, EC 4.1.99.17
  5-amino-1-(5-phospho-beta-D-ribosyl)imidazole + S-adenosyl-L-methionine = 4-amino-2-methyl-5-(phosphooxymethyl)pyrimidine + CO + 5'-deoxyadenosine + formate + L-methionine + 3 H(+) [RHEA:24840]
  Cofactors: [4Fe-4S] cluster
  Function: Catalyzes the synthesis of the hydroxymethylpyrimidine phosphate (HMP-P) moiety of thiamine from aminoimidazole ribotide (AIR) in a radical S-adenosyl-L-methionine (SAM)-dependent reaction.
  Evidence for the pathway: by sequence model
Member: Probable tRNA sulfurtransferase, gene thiI (MTH_1685), UniProt O27720, EC 2.8.1.4
  [ThiI sulfur-carrier protein]-S-sulfanyl-L-cysteine + a uridine in tRNA + 2 reduced [2Fe-2S]-[ferredoxin] + ATP + H(+) = [ThiI sulfur-carrier protein]-L-cysteine + a 4-thiouridine in tRNA + 2 oxidized [2Fe-2S]-[ferredoxin] + AMP + diphosphate [RHEA:24176]
  [ThiS sulfur-carrier protein]-C-terminal Gly-Gly-AMP + S-sulfanyl-L-cysteinyl-[cysteine desulfurase] + AH2 = [ThiS sulfur-carrier protein]-C-terminal-Gly-aminoethanethioate + L-cysteinyl-[cysteine desulfurase] + A + AMP + 2 H(+) [RHEA:43340]
  Location: Cytoplasm
  Function: Catalyzes the ATP-dependent transfer of a sulfur to tRNA to produce 4-thiouridine in position 8 of tRNAs, which functions as a near-UV photosensor. Also catalyzes the transfer of sulfur to the sulfur carrier protein ThiS, forming ThiS-thiocarboxylate. This is a step in the synthesis of thiazole, in the thiamine biosynthesis pathway. The sulfur is donated as persulfide by IscS.
  Evidence for the pathway: by sequence model

Sub-pathway: thiamine phosphate from 4-amino-2-methyl-5-diphosphomethylpyrimidine and 4-methyl-5-(2-phosphoethyl)-thiazole
Step 1 of 1: Thiamine-phosphate synthase ThiN, gene thiN (MTH_861), UniProt O26949, EC 2.5.1.3
  2-[(2R,5Z)-2-carboxy-4-methylthiazol-5(2H)-ylidene]ethyl phosphate + 4-amino-2-methyl-5-(diphosphooxymethyl)pyrimidine + 2 H(+) = thiamine phosphate + CO2 + diphosphate [RHEA:47844]
  2-(2-carboxy-4-methylthiazol-5-yl)ethyl phosphate + 4-amino-2-methyl-5-(diphosphooxymethyl)pyrimidine + 2 H(+) = thiamine phosphate + CO2 + diphosphate [RHEA:47848]
  4-methyl-5-(2-phosphooxyethyl)-thiazole + 4-amino-2-methyl-5-(diphosphooxymethyl)pyrimidine + H(+) = thiamine phosphate + diphosphate [RHEA:22328]

Sub-pathway: thiamine diphosphate from thiamine phosphate
Step 1 of 1: Thiamine-monophosphate kinase, gene thiL (MTH_1396), UniProt O27447, EC 2.7.4.16
  thiamine phosphate + ATP = thiamine diphosphate + ADP [RHEA:15913]
  Evidence for the pathway: by sequence model
